Target: GPR55
Class: G protein-coupled receptor
Family: GPR18, GPR55 and GPR119
Genes: human GPR55; mouse Gpr55; rat Gpr55

Ligands:
1. Endogenous: 2-arachidonoylglycerol (agonist; pEC50 8.5; human; PMID 17876302)
2. Endogenous: 2-arachidonoylglycerolphosphoinositol (agonist, full agonist, selective; human; PMID 18845565)
3. Endogenous: N-palmitoylethanolamine (agonist; pEC50 8.4; human; PMID 17876302)
4. Endogenous: anandamide (agonist; pEC50 7.7; human; PMID 17876302)
5. Endogenous: lysophosphatidylinositol (agonist; pEC50 5.5-7.3; human; PMID 17765871, 20136841, 23396314)
6. Approved drug: Δ9-tetrahydrocannabinol (agonist; pEC50 8.1; human; PMID 17876302)
7. Approved drug: cannabidiol (antagonist; pIC50 6.3-6.5; human; PMID 17876302, 21079038)
8. Approved drug: rimonabant (antagonist; pEC50 5.3-6.5; human; PMID 20136841, 21233197)
9. 2-arachidonyl glyceryl ether (agonist; pEC50 8.0; human; PMID 17876302)
10. AM251 (agonist, selective; pEC50 5.0-7.4; human; PMID 17876302, 20136841, 19723626)
11. CID1172084 (agonist; pEC50 6.7-6.8; human; PMID 21534610)
12. CID1792197 (agonist; pEC50 6.9-7.0; human; PMID 21534610)
13. CID2440433 (agonist; pEC50 6.6-6.6; human; PMID 21534610)
14. CLUL1 (52-77) [CLUL1] (agonist; pEC50 6.7; human; PMID 31675498)
15. CP55,244 (agonist, inverse agonist; pIC50 8.3; human; PMID 21233197)
16. CP55940 (agonist; pEC50 8.3; human; PMID 17876302, 16318877)
17. Chgb (511-532) [Chgb] (agonist; pEC50 5.6; human)
18. GSK494581A (agonist; pEC50 8.2; human; PMID 21233197)
19. GSK575594A (agonist; pEC50 8.2; human; PMID 21233197)
20. HU-210 (agonist; pEC50 7.6; human; PMID 17876302)
21. JWH015 (agonist; pEC50 8.4; human; PMID 17876302)
22. MANSC (415-431) [MANSC1] (agonist; pEC50 5.5; human; PMID 31675498)
23. MSMB (91-114) [MSMB] (agonist; pEC50 6.7; human; PMID 31675498)
24. N-oleoylethanolamide (agonist; pEC50 6.2-6.5; human; PMID 17876302)
25. O-1602 (agonist; pEC50 7.9-8.8; human; PMID 10381763, 17876302, 21079038)
26. O-arachidonoyl ethanolamine (agonist; pEC50 7.9; human; PMID 17876302)
27. SPAG11B (61-103) [SPAG11B] (agonist; pEC50 5.7; human; PMID 31675498)
28. T1117 (agonist; human; PMID 20136833)
29. [3H]CP55940 (agonist; human; PMID 17876302)
30. [3H]rimonabant (agonist, partial agonist; human; PMID 17876302)
31. abnormal cannabidiol (agonist; pEC50 5.5-5.7; human; PMID 17876302)
32. abnormal cannabidiol (agonist; pEC50 8.6; human; PMID 17704827)
33. compound 3a [Badolato et al., 2019] (agonist, inverse agonist; human; PMID 30996770)
34. AM281 (antagonist; pIC50 7.9-8.5; human; PMID 17876302, 20136841)
35. CID16020046 (antagonist, selective; pA2 7.3; human; apparent pA2; PMID 23639801)
36. CP55,667 (antagonist, inverse agonist; pIC50 6.8; human; PMID 21233197)
37. ML193 (antagonist, selective; pIC50 6.7; human; PMID 22091481)
38. compound 22 [PMID: 29902723] (antagonist, selective; pIC50 5.4; human; PMID 29902723)